UMP biosynthesis via de novo pathway in Streptomyces avermitilis (strain ATCC 31267 / DSM 46492 / JCM 5070 / NBRC 14893 / NCIMB 12804 / NRRL 8165 / MA-4680)

Class: Pyrimidine metabolism

Sub-pathway: (S)-dihydroorotate from bicarbonate
Step 1 of 3: Carbamoyl phosphate synthase small chain, gene carA (SAV_6866), UniProt Q827Q8, EC 6.3.5.5
  hydrogencarbonate + L-glutamine + 2 ATP + H2O = carbamoyl phosphate + L-glutamate + 2 ADP + phosphate + 2 H(+) [RHEA:18633]
  L-glutamine + H2O = L-glutamate + NH4(+) [RHEA:15889]
  Evidence for the pathway: by sequence model
Step 1 of 3: Carbamoyl phosphate synthase large chain, gene carB (SAV_6867), UniProt Q827Q7, EC 6.3.4.16, 6.3.5.5
  hydrogencarbonate + L-glutamine + 2 ATP + H2O = carbamoyl phosphate + L-glutamate + 2 ADP + phosphate + 2 H(+) [RHEA:18633]
  hydrogencarbonate + NH4(+) + 2 ATP = carbamoyl phosphate + 2 ADP + phosphate + 2 H(+) [RHEA:18029]
  Cofactors: Mg(2+), Mn(2+)
  Function: Large subunit of the glutamine-dependent carbamoyl phosphate synthetase (CPSase). CPSase catalyzes the formation of carbamoyl phosphate from the ammonia moiety of glutamine, carbonate, and phosphate donated by ATP, constituting the first step of 2 biosynthetic pathways, one leading to arginine and/or urea and the other to pyrimidine nucleotides. The large subunit (synthetase) binds the substrates ammonia (free or transferred from glutamine from the small subunit), hydrogencarbonate and ATP and carries out an ATP-coupled ligase reaction, activating hydrogencarbonate by forming carboxy phosphate which reacts with ammonia to form carbamoyl phosphate.
  Evidence for the pathway: by sequence model
Step 2 of 3: Aspartate carbamoyltransferase catalytic subunit, gene pyrB (SAV_6863), UniProt Q827R1, EC 2.1.3.2
  carbamoyl phosphate + L-aspartate = N-carbamoyl-L-aspartate + phosphate + H(+) [RHEA:20013]
  Function: Catalyzes the condensation of carbamoyl phosphate and aspartate to form carbamoyl aspartate and inorganic phosphate, the committed step in the de novo pyrimidine nucleotide biosynthesis pathway.
  Evidence for the pathway: by sequence model

Sub-pathway: orotate from (S)-dihydroorotate (quinone route)
Step 1 of 1: Dihydroorotate dehydrogenase (quinone), gene pyrD (SAV_6868), UniProt Q827Q6, EC 1.3.5.2
  (S)-dihydroorotate + a quinone = orotate + a quinol [RHEA:30187]
  Cofactors: FMN
  Location: Cell membrane; Peripheral membrane protein
  Evidence for the pathway: by sequence model

Sub-pathway: UMP from orotate
Step 1 of 2: Orotate phosphoribosyltransferase, gene pyrE (SAV_4522), UniProt Q82EU1, EC 2.4.2.10
  orotidine 5'-phosphate + diphosphate = orotate + 5-phospho-alpha-D-ribose 1-diphosphate [RHEA:10380]
  Cofactors: Mg(2+)
  Function: Catalyzes the transfer of a ribosyl phosphate group from 5-phosphoribose 1-diphosphate to orotate, leading to the formation of orotidine monophosphate (OMP).
  Evidence for the pathway: by sequence model
